MNXR194421: reaction in the MetaNetX namespace

Reaction: CMP (MNXM1103302) + H(+) (MNXM1) + a globoside MSGG (MNXM742375) = CMP-N-acetyl-beta-neuraminate (MNXM1103953) + a globoside GalGb4Cer (MNXM742386)
Mass and charge balanced.
Compounds:
- CMP (MNXM1103302; chebi:60377), C9H12N3O8P, charge -2, SMILES NC1=NC(=O)N([C@@H]2O[C@H](COP(=O)([O-])[O-])[C@@H](O)[C@H]2O)C=C1
- H(+) (MNXM1; mnx:PROTON), H, charge 1, SMILES [H+]
- a globoside MSGG (MNXM742375; chebi:140623), C47H76N3O36*2, charge -1, SMILES [*]C(=O)N[C@@H](CO[C@@H]1O[C@H](CO)[C@@H](O[C@@H]2O[C@H](CO)[C@H](O[C@H]3O[C@H](CO)[C@H](O)[C@H](O[C@@H]4O[C@H](CO)[C@H](O)[C@H](O[C@@H]5O[C@H](CO)[C@H](O)[C@H](O[C@]6(C(=O)[O-])C[C@H](O)[C@@H](NC(C)=O)[C@H]([C@H](O)[C@H](O)CO)O6)[C@H]5O)[C@H]4NC(C)=O)[C@H]3O)[C@H](O)[C@H]2O)[C@H](O)[C@H]1O)[C@@H]([*])O
- CMP-N-acetyl-beta-neuraminate (MNXM1103953; chebi:57812), C20H29N4O16P, charge -2, SMILES CC(=O)N[C@H]1[C@H]([C@H](O)[C@H](O)CO)O[C@](OP(=O)([O-])OC[C@H]2O[C@@H](N3C=CC(N)=NC3=O)[C@H](O)[C@@H]2O)(C(=O)[O-])C[C@@H]1O
- a globoside GalGb4Cer (MNXM742386; chebi:140691), C36H60N2O28*2, charge 0, SMILES [*]C(=O)N[C@@H](CO[C@@H]1O[C@H](CO)[C@@H](O[C@@H]2O[C@H](CO)[C@H](O[C@H]3O[C@H](CO)[C@H](O)[C@H](O[C@@H]4O[C@H](CO)[C@H](O)[C@H](O[C@@H]5O[C@H](CO)[C@H](O)[C@H](O)[C@H]5O)[C@H]4NC(C)=O)[C@H]3O)[C@H](O)[C@H]2O)[C@H](O)[C@H]1O)[C@@H]([*])O

The same reaction in each source database:
- Rhea 65372: a globoside GalGb4Cer + CMP-N-acetyl-beta-neuraminate = a globoside MSGG + CMP + H(+)
